References for The Cobalt-Bisdicarbollide-type Cationic Peptide Carrier (CBC-PC) Family (TC 2.B.141)
============================================================

Chen, Y., A. Barba-Bon, B. Grüner, M. Winterhalter, M.A. Aksoyoglu, S. Pangeni, M. Ashjari, K. Brix, G. Salluce, Y. Folgar-Cameán, J. Montenegro, and W.M. Nau. (2023). Metallacarborane Cluster Anions of the Cobalt Bisdicarbollide-Type as Chaotropic Carriers for Transmembrane and Intracellular Delivery of Cationic Peptides. J. Am. Chem. Soc. 145: 13089-13098.